Level of organisation: Tissue
Organ: mammary duct
Component: process hyperplasia (D006965), action increased
Upstream events: Increase, Cell Proliferation (Epithelial Cells); Decreased, Apoptosis (Epithelial Cells)
Downstream events: N/A, Breast Cancer

Name: Increased, Ductal Hyperplasia
Key event 1192, AOP-Wiki

Part of:
- Estrogen receptor activation leading to breast cancer (AOP 200, as key event)
- Increased DNA damage leading to increased risk of breast cancer (AOP 293, as adverse outcome)
- Increased reactive oxygen and nitrogen species (RONS) leading to increased risk of breast cancer (AOP 294, as adverse outcome)